Curated chemical-gene interactions, Comparative Toxicogenomics Database
Organism: organism not stated

The compound results in increased expression of mRNA:
- NOS1AP, NOS2 (PMID 19133281)
- MIR146A (PMID 24472607)

The compound results in increased expression of protein:
- PTGS2 (PMID 24472607)

Interactions in context:
- AHR protein results in decreased susceptibility to the compound analog (PMID 25178717)
- RELB protein affects the reaction [the compound results in increased expression of MIR146A mRNA] (PMID 24472607)
- [the compound results in decreased expression of MTOR] which affects the expression of MMP1 (PMID 21742783)
- [the compound results in decreased expression of MTOR] which affects the expression of TIMP3 (PMID 21742783)
- RELB protein inhibits the reaction [the compound results in increased expression of PTGS2 protein] (PMID 24472607)

Compound: Smoke (MeSH D012906)
